versicolorin B biosynthesis (MetaCyc pathway; reactions matched in BKMS-react)

- versiconal hemiacetal acetate reductase (EC 1.1.1.353): versicolorone + NADP+ = 1'-hydroxyversicolorone + NADPH + H+
   note: natural substrates
   ids: MetaCyc RXN-9489; BRENDA BR50504
- no enzyme assigned: Versicolorone + NADPH + H+ + Oxygen <=> Versiconol acetate + NADP+ + H2O
   note: natural substrates
   ids: MetaCyc RXN-9492
- no enzyme assigned: 1'-Hydroxyversicolorone + NADPH + H+ + Oxygen <=> Versiconal hemiacetal acetate + NADP+ + H2O
   note: natural substrates
   ids: MetaCyc RXN-9487
-  (EC 1.14.14): (1'S,5'S)-averufin + reduced [NADPH-hemoprotein reductase] + dioxygen = hydroxyversicolorone + oxidized [NADPH-hemoprotein reductase] + H2O
   note: natural substrates, generic, protein
   ids: MetaCyc RXN-9486
- versiconal hemiacetal acetate reductase (EC 1.1.1.353): versiconol acetate + NADP+ = versiconal hemiacetal acetate + NADPH + H+
   note: natural substrates
   ids: MetaCyc RXN-9490; BRENDA BR50505
- versiconal hemiacetal acetate esterase (EC 3.1.1.94): versiconol acetate + H2O = versiconol + acetate
   note: natural substrates
   ids: MetaCyc RXN-9493; BRENDA BR50546
- versiconal hemiacetal acetate esterase (EC 3.1.1.94): versiconal hemiacetal acetate + H2O = versiconal + acetate
   note: natural substrates
   ids: MetaCyc RXN-9488; BRENDA BR50545
- versiconal hemiacetal acetate reductase (EC 1.1.1.353): versiconol + NADP+ = versiconal + NADPH + H+
   note: natural substrates
   ids: MetaCyc RXN-9491; BRENDA BR50506
- versicolorin B synthase (EC 4.2.1.143): versiconal = versicolorin B + H2O
   note: natural substrates
   ids: MetaCyc RXN-9494; BRENDA BR50551,BS424365,BS424366
Gene names in square brackets are Swiss-Prot proteins with that EC number.